Pathway: glycerol degradation via glycerol kinase pathway
Organism: Beijerinckia indica subsp. indica (strain ATCC 9039 / DSM 1715 / NCIMB 8712)

Class: Polyol metabolism

Sub-pathway: sn-glycerol 3-phosphate from glycerol
Step 1 of 1: Glycerol kinase, gene glpK (Bind_0380), UniProt B2IE09, EC 2.7.1.30
  glycerol + ATP = sn-glycerol 3-phosphate + ADP + H(+) [RHEA:21644]
  Regulation: Inhibited by fructose 1,6-bisphosphate (FBP).
  Function: Key enzyme in the regulation of glycerol uptake and metabolism. Catalyzes the phosphorylation of glycerol to yield sn-glycerol 3-phosphate.
  Evidence for the pathway: by sequence model
